androst-5-en-3-ol
Tetraodon, Comparative Toxicogenomics Database, MeSH C034744

Interactions in context:
- androst-5-en-3-ol binds to and results in increased activity of NR1I2 protein (PMID 21291553)
